Overt Acute Hepatitis B Deteriorates in Females: Destructive Immunity With an Exaggerated Interleukin-17 Pathway
Overt Acute Hepatitis B Deteriorates in Females: Destructive Immunity With an Exaggerated Interleukin-17 Pathway. Ming-Ling Chang, et al. Front Immunol. 2021;12:631976. PMC8631789, F5

A summary of the events that occurred in a representative old, or female patient with decompensated AHB (A) and the proposed T cell interactions in the interleukin 17 (IL-17)-centered, hepatic destructive pathway (B). (A) The notes in the blue frames depict the upregulated (upward arrows) or downregulated (downward arrows) cytokines or pathway. sPD-1, soluble programmed death-1; IL-17, interleukin 17; INF-γ, interferon gamma; IL4, interleukin-4; IP-10, interferon gamma-induced protein 10. Words in the frame depicted the hepatic IHC results; CD4, cluster of differentiation 4; CD8, cluster of differentiation 8; PD-1, programmed cell death protein 1; Th17, T helper 17 cell; Treg, regulatory T cell; HBsAg, hepatitis B surface antigen. Small red arrows: upregulation; small blue arrows: downregulation. (B) Black arrow heads: stimulation; black blunt ends: inhibition; small red arrows: upregulation; small blue arrows: downregulation.

Automatic matches of the figure's words to Homo sapiens gene names (unchecked): TRG, IFNG, IL4, IFNR, CD4
